Kinetic measurements of one enzymatic reaction
Escherichia coli: isochorismatase (EC 3.3.2.1), entB (P0ADI4). Source: Subcloning of the enterobactin biosynthetic gene entB: expression, purification, characterization, and substrate specificity of isochorismatase (PMID 2139796).
  - forward direction; recombinant; pH 7.01, 37 °C; Km(3-((1-Carboxyethenyl)oxy)-1-cyclohexene-1-carboxylic acid) 8.6e-05 M, kcat/Km(3-((1-Carboxyethenyl)oxy)-1-cyclohexene-1-carboxylic acid) 2.5e+05 M^-1 s^-1, kcat 21.67 s^-1

Reaction: H2O + 3-((1-Carboxyethenyl)oxy)-1-cyclohexene-1-carboxylic acid <-> Pyruvate + 1-Cyclohexene-3-hydroxy-1-carboxylic acid (SABIO-RK)